MNXR187606: violaxanthin:ascorbate oxidoreductase

Reaction: all-trans-antheraxanthin + H2O = L-ascorbate + all-trans-violaxanthin
Not balanced or not checked.
Compounds:
- all-trans-antheraxanthin (MNXM586; chebi:27867), C40H56O3, charge 0, SMILES CC1=C(/C=C/C(C)=C/C=C/C(C)=C/C=C/C=C(C)/C=C/C=C(C)/C=C/[C@@]23O[C@]2(C)C[C@@H](O)CC3(C)C)C(C)(C)C[C@H](O)C1
- H2O (WATER; mnx:WATER), H2O, charge 0, SMILES [H]O[H]
- L-ascorbate (MNXM727871; chebi:38290), C6H7O6, charge -1, SMILES O=C1O[C@H]([C@@H](O)CO)C([O-])=C1O
- all-trans-violaxanthin (MNXM738452; chebi:35288), C40H56O4, charge 0, SMILES CC(/C=C/C=C(C)/C=C/[C@@]12O[C@]1(C)C[C@@H](O)CC2(C)C)=C\C=C\C=C(C)\C=C\C=C(C)\C=C\[C@@]12O[C@]1(C)C[C@@H](O)CC2(C)C

The same reaction in each source database:
- ModelSEED rxn47736 (violaxanthin:ascorbate oxidoreductase): L-Ascorbate + H+ + Violaxanthin = H2O + Antheraxanthin
